EC 3.4.21.4: trypsin (BRENDA) (part 14 of 19)
Reaction: preferential cleavage: Arg-/-, Lys-/-

Source tissue (continued):
- mast cell (tryptase is the most abundant mediator stored in mast cells); Homo sapiens [McEuen 2008]
- MiaPaCa-2 cell; Homo sapiens [Chen 2009]
- midgut; Glossina longipennis, Musca domestica, Diatraea saccharalis, Sesamia nonagrioides, Stomoxys calcitrans, Sarcophaga bullata, Spodoptera frugiperda, Ephestia kuehniella, Anticarsia gemmatalis, Sitotroga cerealella, Corcyra cephalonica, Lutzomyia longipalpis [Osir 1995, Lopes 2006, Diaz-Mendoza 2007, Muhlia-Almazan 2008, Kowalik-Jankowska 2008, Macedo 2010, SantAnna 2009]
- midgut (larval); Lymantria dispar [Valaitis 1995]
- milk; Homo sapiens [Monti 1986]
- nephron (distal nephron); Mus musculus [Nesterov 2008]
- pancreas; Bos taurus, Felis catus, Gallus gallus, Oryctolagus cuniculus, Canis lupus familiaris, Alces alces, Sus scrofa, Rattus norvegicus, Mus musculus [Rick 1974, Steiner 1997, Guyonnet 1999, Johnson 1976, Ohlsson 1973, Venkatesh 1998, Shtelzer 1992, Rodgers 1996, Blanco 1991, Stevenson 1975, Schimoler-O'Rourke 2001, Transue 2004, Hijikata-Okunomiya 2000, Melo 2002, Ramjee 2000, Ladisch 1992, Wu 2004, Sienczyk 2006, Villalonga 2005, Di Profio 2005, Treetharnmathurot 2008, Takekawa 2006, Bengrine 2007, Ye 2009, Cheung 2009]
- pancreas; further papers [Marchbank 2009, Krenkova 2009, Mayoral 2009, Miao 2009, Kang 2009, Li 2008, Yang 2008, Oda 2008, Kluchova 2009, Izumikawa 2008, Zhang 2008a, Ghosh 2008, Otsuka 2009, Stefanov 2009, Yaghmaei 2009, Yang 2009, Ramos 2008, Swanson 2008, Ohshima 2008, Nicoli 2009, Tubio 2009, Muhlia-Almazan 2008, Jung 2008, Sun 2008, Brzozowski 2008]
- pancreas; further papers [Kalli 2008, Kiser 2009, Demaude 2009, Sha 2009, Zhang 2009, Hernandez-Nistal 2009, Zhang 2008b, Islam 2008, Kim 2009b, Liu 2009, Mattson 2008, Wee 2008, Tomar 2009, Noguchi 2009, Fang 2010b, Wati 2010, Garcia Boy 2009, Prasad 2010, Darani 2009, Kim 2010, Gardner 2013, Atacan 2015, Wang 2014, Mao 2013, Mugita 2017]
- pancreas (enzyme isoforms T1, T2, T3); Silurus glanis [Ulitina 2005]
- pancreas (exocrine pancreas organogenesis is the main critical step in the development of digestive system that results in zymogen granules accumulation and increased trypsin activity, overview); Diplodus puntazzo [Kamaci 2010]
- pancreas (isoforms cationic trypsin, anionic trypsin, and mesotrypsin); Homo sapiens [Grishina 2005]
- pancreas (isozymes trypsin-1 and trypsin-2); Homo sapiens [Koistinen 2009]
- pancreas (pancreatic islet cell line CRI-G1); Rattus norvegicus [Lee 1994]
- pancreas (trypsin is produced as a proenzyme, trypsinogen, mainly by the pancreas, and it is activated in the gastrointestinal tract by enterokinase); Homo sapiens [Wu 2010]
- pancreatic acinar cell; Sus scrofa [Noguchi 2009]
- pancreatic cancer cell; Homo sapiens [Chen 2009]
- pancreatic islet; Sus scrofa [Noguchi 2009]
- paneth cell; Homo sapiens [Elphick 2008]
- pyloric cecum; Patiria pectinifera, Oncorhynchus keta, Gadus chalcogrammus, Sarda sarda, Asterias amurensis, Oncorhynchus masou, Lutjanus vitta, Epinephelus coioides [Kishimura 2002, Toyota 2002, Toyota 2007, Kishimura 2007, Klomklao 2007, Muhlia-Almazan 2008, Kanno 2009, Khantaphant 2010, Liu 2011]
- pyloric cecum (visceral extract consisting mainly of pyloric ceca and intestine); Engraulis japonicus [Ahsan 2001]
- salivary gland; Triatoma infestans [Muhlia-Almazan 2008]
- serum; Homo sapiens [Paczek 2008]
- skin; Homo sapiens [Kim 2009a]
- small intestine; Capra hircus, Homo sapiens [Ramos 2010, Wu 2010]
- spermatid (weak expression); Oryzias latipes [Rajapakse 2014]
- spermatocyte; Oryzias latipes [Rajapakse 2014]
- spermatogonium; Oryzias latipes [Rajapakse 2014]
- spermatozoon; Canis lupus familiaris [Deppe 2010]
- spermatozoon (trypsinogen and trypsin are localized to the cell membranes surrounding the sperm head); Oryzias latipes [Rajapakse 2014]
- spleen; Thunnus tonggol, Thunnus albacares [Klomklao 2006a, Klomklao 2006b]
- stromal cell (of rheumatoid arthritis synovial membrane); Homo sapiens [Stenman 2005]
- synovial tissue (fibroblast-like synovial lining of rheumatoid arthritis synovial membrane); Homo sapiens [Stenman 2005]
- testis; Oryzias latipes [Rajapakse 2014]
- viscus; Boops boops, Sardinella aurita, Pterygoplichthys disjunctivus, Scomberomorus sierra [Barkia 2009, Ben Khaled 2011, Villalba-Villalba 2013, Valdez-Melchor 2013]
- viscus (consisting mainly of pyloric ceca and intestine); Engraulis japonicus [Ahsan 2001]
- whole body; Triops sp. [Muhlia-Almazan 2008]

Post-translational modification:
- trypsin is produced as a proenzyme, trypsinogen, mainly by the pancreas, and it is activated in the gastrointestinal tract by enterokinase; Homo sapiens [Wu 2010]
- glycoprotein (enzyme exhibits N-glycosylated heavy chain); Eisenia fetida [Wang 2005]
- glycoprotein (isoforms A, B, and C contain both glucosamine and galactosamine residues); Penaeus vannamei [Sainz 2004]
- glycoprotein (polyethyleneglycosylation); Bos taurus [Treetharnmathurot 2008]
- glycoprotein (recombinant bovine trypsin from maize has glycoforms); Bos taurus [Woodard 2003]
- proteolytic modification; Gadus morhua [Jonsdottir 2004]
- proteolytic modification (activation of trypsinogen to trypsin); Lutjanus guttatus [Galaviz 2012]
- proteolytic modification (amidination); Bos taurus [Liu 2007]
- proteolytic modification (autoactivation of trypsinogen is maximal at pH 7.5); Gallus gallus [Guyonnet 1999]
- proteolytic modification (conversion of the trypsinogens to active enzymes is autocatalytic with the formation of active enzymes with higher isoelectric points than the zymogens); Canis lupus familiaris [Ohlsson 1973]
- proteolytic modification (inactive precursor of 28000 Da is processed to 26000 Da mature form); Oryzias latipes [Rajapakse 2014]
- proteolytic modification (proenzyme: trypsinogen); Bos taurus, Felis catus, Canis lupus familiaris, Pacifastacus leniusculus [Bode 1979, Steiner 1997, Ohlsson 1973, Hernandez-Cortes 1999]
- proteolytic modification (sequence contains a signal peptide of 15 residues and an activation peptide of 9 amino acid residues with a mature protein of 223 residues); Channa argus [Zhou 2012]
- proteolytic modification (the proenzyme has a MW of 22600 Da, determined by SDS-PAGE); Felis catus [Steiner 1997]
- side-chain modification (glycoprotein); Glossina longipennis [Osir 1995]

References:
[Bode 1979] Bode, W. Aktivierung, Aktivität und Inhibierung des Rindertrypsins (1979), Naturwissenschaften, 66, 251-258.
[Rick 1974] Rick, W. Trypsin (1974), Methods Enzym. Anal. , 3rd Ed. (Bergmeyer, H. U. , ed. ), 1, 1052-1063.
[Steiner 1997] Steiner, J.M.; Medinger, T.L.; Williams, D.A. Purification and partial characterization of feline trypsin (1997), Comp. Biochem. Physiol. B, 116, 87-93.
[Valaitis 1995] Valaitis, A. Gypsy moth midgut proteinases: purification and characterization of luminal trypsin, elastase and the brush border membrane leucine aminopeptidase (1995), Insect Biochem. Mol. Biol., 25, 139-149.
[Monti 1986] Monti, J.C.; Mermoud, A.F.; Jolles, P. Trypsin in human milk (1986), Experientia, 42, 39-41.
[Guyonnet 1999] Guyonnet, V.; Tluscik, F.; Long, P.L.; Polanowski, A.; Travis, J. Purification and partial characterization of the pancreatic proteolytic enzymes trypsin, chymotrypsin and elastase from the chicken (1999), J. Chromatogr., 852, 217-225.
[Johnson 1976] Johnson, D.A. Purification and properties of rabbit trypsin (1976), Biochim. Biophys. Acta, 452, 482-487.
[Ohlsson 1973] Ohlsson, K.; Tegner, H. Anionic and cationic dog trypsin. Isolation and partial characterization (1973), Biochim. Biophys. Acta, 317, 328-337.
[Venkatesh 1998] Venkatesh, R.; Sundaram, P.V. Modulation of stability properties of bovine trypsin after in vitro structural changes with a variety of chemical modifiers (1998), Protein Eng., 11, 691-698.
[Osir 1995] Osir, E.O.; Abubakar, L.; Imbuga, M.O. Purification and characterization of a midgut lectin-trypsin complex from the tsetse fly Glossina longipennis (1995), Parasitol. Res., 81, 276-281.
[Hernandez-Cortes 1999] Hernandez-Cortes, P.; Cerenius, L.; Garcia-Carreno, F.; Söderhäll, K. Trypsin from Pacifastacus leniusculus hepatopancreas: purification and cDNA cloning of the synthesized zymogen (1999), Biol. Chem., 380, 499-501.
[Shtelzer 1992] Shtelzer, S.; Rappoport, S.; Avnir, D.; Ottolenghi, M.; Braun, S. Properties of trypsin and of acid phosphatase immobilized in sol-gel glass matrices (1992), Biotechnol. Appl. Biochem., 15, 227-235.
[Rodgers 1996] Rodgers, K.J.; Melrose, J.; Ghosh, P. Biotinylated trypsin and its application as a sensitive, versatile probe for the detection and characterisation of an ovine chondrocyte serine proteinase inhibitor using Western blotting (1996), Electrophoresis, 17, 213-218.
[Blanco 1991] Blanco, R.M.; Alvaron, G.; Guisan, J.M. Enzyme reaction engineering: design of peptide synthesis by stabilized trypsin (1991), Enzyme Microb. Technol., 13, 573-583.
[Lee 1994] Lee, K.; Ozanne, S.E.; Rowe, I.C.M.; Hales, C.N.; Ashford, M.L.J. The effects of trypsin on ATP-sensitive potassium channel properties and sulfonylurea receptors in the CRI-G1 insulin-secreting cell line (1994), Mol. Pharmacol., 46, 176-185.
[Stevenson 1975] Stevenson, K.J.; Voordouw, J.K. Characterization of trypsin and elastase from the moose (Alces alces) I. Amino acid composition and specificity towards polypeptides (1975), Biochim. Biophys. Acta, 386, 324-331.
[Schimoler-O'Rourke 2001] Schimoler-O'Rourke, R.; Richardson, M.; Selitrennikoff, C.P. Zeamatin inhibits trypsin and alpha-amylase activities (2001), Appl. Environ. Microbiol., 67, 2365-2366.
[Transue 2004] Transue, T.R.; Krahn, J.M.; Gabel, S.A.; DeRose, E.F.; London, R.E. X-ray and NMR characterization of covalent complexes of trypsin, borate, and alcohols (2004), Biochemistry, 43, 2829-2839.
[Woodard 2003] Woodard, S.L.; Mayor, J.M.; Bailey, M.R.; Barker, D.K.; Love, R.T.; Lane, J.R.; Delaney, D.E.; McComas-Wagner, J.M.; Mallubhotla, H.D.; Hood, E.E.; Dangott, L.J.; Tichy, S.E.; Howard, J.A. Maize (Zea mays)-derived bovine trypsin: characterization of the first large-scale, commercial protein product from transgenic plants (2003), Biotechnol. Appl. Biochem., 38, 123-130.
[Kishimura 2002] Kishimura, H.; Hayashi, K. Isolation and characteristics of trypsin from pyloric ceca of the starfish Asterina pectinifera (2002), Comp. Biochem. Physiol. B, 132, 485-490.
[Hijikata-Okunomiya 2000] Hijikata-Okunomiya, A.; Tamao, Y.; Kikumoto, R.; Okamoto, S. Selective inhibition of trypsin by (2R,4R)-4-phenyl-1-[Nalpha-(7-methoxy-2-naphthalenesulfonyl)-L-arginyl]-2-piperidinecarboxylic acid (2000), J. Biol. Chem., 275, 18995-18999.
[Toyota 2002] Toyota, E.; Ng, K.K.; Kuninaga, S.; Sekizaki, H.; Itoh, K.; Tanizawa, K.; James, M.N. Crystal structure and nucleotide sequence of an anionic trypsin from chum salmon (Oncorhynchus keta) in comparison with Atlantic salmon (Salmo salar) and bovine trypsin (2002), J. Mol. Biol., 324, 391-397.
[Ahsan 2001] Ahsan, M.N.; Watabe, S. Kinetic and structural properties of two isoforms of trypsin isolated from the viscera of Japanese anchovy, Engraulis japonicus (2001), J. Protein Chem., 20, 49-58.
[Melo 2002] Melo, F.R.; Rigden, D.J.; Franco, O.L.; Mello, L.V.; Ary, M.B.; Grossi de Sa, M.F.; Bloch, C.Jr. Inhibition of trypsin by cowpea thionin: characterization, molecular modeling, and docking (2002), Proteins Struct. Funct. Genet., 48, 311-319.
[Ramjee 2000] Ramjee, M.K.; Henderson, I.M.; McLoughlin, S.B.; Padova, A. The kinetic and structural characterization of the reaction of nafamostat with bovine pancreatic trypsin (2000), Thromb. Res., 98, 559-569.
[Ladisch 1992] Ladisch, M.R.; Kohlmann, K.L. Recombinant human insulin (1992), Biotechnol. Prog., 8, 469-478.
[Stenman 2005] Stenman, M.; Ainola, M.; Valmu, L.; Bjartell, A.; Ma, G.; Stenman, U.H.; Sorsa, T.; Luukkainen, R.; Konttinen, Y.T. Trypsin-2 degrades human type II collagen and is expressed and activated in mesenchymally transformed rheumatoid arthritis synovitis tissue (2005), Am. J. Pathol., 167, 1119-1124.
[Wu 2004] Wu, J.; Liu, F.; Nilsson, A.; Duan, R.D. Pancreatic trypsin cleaves intestinal alkaline sphingomyelinase from mucosa and enhances the sphingomyelinase activity (2004), Am. J. Physiol. Gastrointest. Liver Physiol., 287, G967-G973.
[Ulitina 2005] Ulitina, N.N.; Khablyuk, V.V.; Proskuryakov, M.T. Purification and properties of serine proteinases from European catfish Silurus glanis L. pancreas (2005), Appl. Biochem. Microbiol., 41, 139-144.
[Sienczyk 2006] Sienczyk, M.; Oleksyszyn, J. Inhibition of trypsin and urokinase by Cbz-amino(4-guanidinophenyl)methanephosphonate aromatic ester derivatives: the influence of the ester group on their biological activity (2006), Bioorg. Med. Chem. Lett., 16, 2886-2890.
[Villalonga 2005] Villalonga, M.L.; Reyes, G.; Fragoso, A.; Cao, R.; Fernandez, L.; Villalonga, R. Chemical glycosidation of trypsin with O-carboxymethyl-poly-beta-cyclodextrin: catalytic and stability properties (2005), Biotechnol. Appl. Biochem., 41, 217-223.
[Grishina 2005] Grishina, Z.; Ostrowska, E.; Halangk, W.; Sahin-Toth, M.; Reiser, G. Activity of recombinant trypsin isoforms on human proteinase-activated receptors (PAR): mesotrypsin cannot activate epithelial PAR-1, -2, but weakly activates brain PAR-1 (2005), Br. J. Pharmacol., 146, 990-999.
[Sainz 2004] Sainz, J.C.; Garcia-Carreno, F.L.; Hernandez-Cortes, P. Penaeus vannamei isotrypsins: purification and characterization (2004), Comp. Biochem. Physiol. B, 138B, 155-162.
[Klomklao 2006a] Klomklao, S.; Benjakul, S.; Visessanguan, W.; Kishimura, H.; Simpson, B.K. Purification and characterization of trypsin from the spleen of Tongol tuna (Thunnus tonggol) (2006), J. Agric. Food Chem., 54, 5617-5622.
[Wang 2005] Wang, F.; Wang, C.; Li, M.; Zhang, J.P.; Gui, L.L.; An, X.M.; Chang, W.R. Crystal structure of earthworm fibrinolytic enzyme component B: a novel, glycosylated two-chained trypsin (2005), J. Mol. Biol., 348, 671-685.
[Di Profio 2005] Di Profio, G.; Curcio, E.; Drioli, E. Trypsin crystallization by membrane-based techniques (2005), J. Struct. Biol., 150, 41-49.
[Jonsdottir 2004] Jonsdottir, G.; Bjarnason, J.B.; Gudmundsdottir, A. Recombinant cold-adapted trypsin I from Atlantic cod - expression, purification, and identification (2004), Protein Expr. Purif., 33, 110-122.
[Liu 2007] Liu, X.; Broshears, W.C.; Reilly, J.P. Probing the structure and activity of trypsin with amidination (2007), Anal. Biochem., 367, 13-19.
[Toyota 2007] Toyota, E.; Iyaguchi, D.; Sekizaki, H.; Itoh, K.; Tanizawa, K. Kinetic properties of three isoforms of trypsin isolated from the pyloric caeca of chum salmon (Oncorhynchus keta) (2007), Biol. Pharm. Bull., 30, 1648-1652.
[Klomklao 2006b] Klomklao, S.; Benjakul, S.; Visessanguan, W.; Kishimura, H.; Simpson, B.K.; Saeki, H. Trypsins from yellowfin tuna (Thunnus albacores) spleen: purification and characterization (2006), Comp. Biochem. Physiol. B Biochem. Mol. Biol., 144, 47-56.
[Kishimura 2007] Kishimura, H.; Klomklao, S.; Benjakul, S.; Chun, B. Characteristics of trypsin from the pyloric ceca of walleye pollock (Theragra chalcogramma) (2007), Food Chem., 106, 194-199.
[Lopes 2006] Lopes, A.R.; Juliano, M.A.; Marana, S.R.; Juliano, L.; Terra, W.R. Substrate specificity of insect trypsins and the role of their subsites in catalysis (2006), Insect Biochem. Mol. Biol., 36, 130-140.
[Treetharnmathurot 2008] Treetharnmathurot, B.; Ovartlarnporn, C.; Wungsintaweekul, J.; Duncan, R.; Wiwattanapatapee, R. Effect of PEG molecular weight and linking chemistry on the biological activity and thermal stability of PEGylated trypsin (2008), Int. J. Pharm., 357, 252-259.
[Klomklao 2007] Klomklao, S.; Benjakul, S.; Visessanguan, W.; Kishimura, H.; Simpson, B.K. 29 kDa trypsin from the pyloric ceca of Atlantic bonito (Sarda sarda): recovery and characterization (2007), J. Agric. Food Chem., 55, 4548-4553.
[Takekawa 2006] Takekawa, H.; Ina, C.; Sato, R.; Toma, K.; Ogawa, H. Novel carbohydrate-binding activity of pancreatic trypsins to N-linked glycans of glycoproteins (2006), J. Biol. Chem., 281, 8528-8538.
[Bengrine 2007] Bengrine, A.; Li, J.; Hamm, L.L.; Awayda, M.S. Indirect activation of the epithelial Na+ channel by trypsin (2007), J. Biol. Chem., 282, 26884-26896.
[Diaz-Mendoza 2007] Diaz-Mendoza, M.; Farinos, G.P.; Castanera, P.; Hernandez-Crespo, P.; Ortego, F. Proteolytic processing of native Cry1Ab toxin by midgut extracts and purified trypsins from the Mediterranean corn borer Sesamia nonagrioides (2007), J. Insect Physiol., 53, 428-435.
[Ye 2009] Ye, X.; Bun Ng, T. A trypsin-chymotrypsin inhibitor with antiproliferative activity from small glossy black soybeans (2009), Planta Med., 75, 550-556.
[Cheung 2009] Cheung, A.H.; Wong, J.H.; Ng, T.B. Trypsin-chymotrypsin inhibitors from Vigna mungo seeds (2009), Protein Pept. Lett., 16, 277-284.
[Deppe 2010] Deppe, M.; Risopatron, J.; Sanchez, R. Trypsin and chymotrypsin are involved in the progesterone-induced acrosome reaction in canine spermatozoa (2010), Reprod. Domest. Anim., 45, 453-457.
[Paczek 2008] Paczek, L.; Michalska, W.; Bartlomiejczyk, I. Trypsin, elastase, plasmin and MMP-9 activity in the serum during the human ageing process (2008), Age Ageing, 37, 318-323.
[Elphick 2008] Elphick, D.; Liddell, S.; Mahida, Y.R. Impaired luminal processing of human defensin-5 in Crohns disease: persistence in a complex with chymotrypsinogen and trypsin (2008), Am. J. Pathol., 172, 702-713.
[Marchbank 2009] Marchbank, T.; Weaver, G.; Nilsen-Hamilton, M.; Playford, R.J. Pancreatic secretory trypsin inhibitor is a major motogenic and protective factor in human breast milk (2009), Am. J. Physiol. Gastrointest. Liver Physiol., 296, G697-G703.
[Nesterov 2008] Nesterov, V.; Dahlmann, A.; Bertog, M.; Korbmacher, C. Trypsin can activate the epithelial sodium channel (ENaC) in microdissected mouse distal nephron (2008), Am. J. Physiol. Renal Physiol., 295, F1052-F1062.
[Krenkova 2009] Krenkova, J.; Lacher, N.A.; Svec, F. Highly efficient enzyme reactors containing trypsin and endoproteinase LysC immobilized on porous polymer monolith coupled to MS suitable for analysis of antibodies (2009), Anal. Chem., 81, 2004-2012.
[Mayoral 2009] Mayoral, J.G.; Alarcon, F.J.; Martinez, T.F.; Barranco, P.; Noriega, F. An improved end-point fluorimetric procedure for the determination of low amounts of trypsin activity in biological samples using rhodamine-110-based substrates (2009), Appl. Biochem. Biotechnol., 160, 1-8.
[Miao 2009] Miao, A.; Dai, Y.; Ji, Y.; Jiang, Y.; Lu, Y. Liquid-chromatographic and mass-spectrometric identification of lens proteins using microwave-assisted digestion with trypsin-immobilized magnetic nanoparticles (2009), Biochem. Biophys. Res. Commun., 380, 603-608.
[Chen 2009] Chen, N.; Zou, J.; Wang, S.; Ye, Y.; Huang, Y.; Gadda, G.; Yang, J.J. Designing protease sensors for real-time imaging of trypsin activation in pancreatic cancer cells (2009), Biochemistry, 48, 3519-3526.
[Kang 2009] Kang, Z.; Jiang, J.H.; Wang, D.; Liu, K.; Du, L.F. Kunitz-type trypsin inhibitor with high stability from Spinacia oleracea L. seeds (2009), Biochemistry, 74, 102-109.
[Li 2008] Li, J.; Wu, J.; Wang, Y.; Xu, X.; Liu, T.; Lai, R.; Zhu, H. A small trypsin inhibitor from the frog of Odorrana grahami (2008), Biochimie, 90, 1356-1361.
[Yang 2008] Yang, L.; Dong, W.; He, J.; Ren, X.; Yan, W. Expression and purification of natural N-terminal recombinant bovine pancreatic trypsin inhibitor from Pichia pastoris (2008), Biol. Pharm. Bull., 31, 1680-1685.
[Oda 2008] Oda, A.; Yamaotsu, N.; Hirono, S.; Takahashi, O. Brownian dynamics simulations of a wild type and mutants of bovine pancreatic trypsin inhibitors (2008), Biol. Pharm. Bull., 31, 2182-2186.
[Kluchova 2009] Kluchova, K.; Zboril, R.; Tucek, J.; Pecova, M.; Zajoncova, L.; Safarik, I.; Mashlan, M.; Markova, I.; Jancik, D.; Sebela, M.; Bartonkova, H.; Bellesi, V.; Novak, P.; Petridis, D. Superparamagnetic maghemite nanoparticles from solid-state synthesis - Their functionalization towards peroral MRI contrast agent and magnetic carrier for trypsin immobilization (2009), Biomaterials, 30, 2855-2863.
[Izumikawa 2008] Izumikawa, N.; Nishikori, S.; Vestergaard, M.; Hamada, T.; Hagihara, Y.; Yumoto, N.; Shiraki, K.; Takagi, M. Effect of phospholipids on conformational structure of bovine pancreatic trypsin inhibitor (BPTI) and its thermolabile mutants (2008), Biopolymers, 89, 873-880.
[Zhang 2008a] Zhang, Y.; Kouzuma, Y.; Miyaji, T.; Yonekura, M. Purification, characterization, and cDNA cloning of a Bowman-Birk type trypsin inhibitor from Apios americana Medikus tubers (2008), Biosci. Biotechnol. Biochem., 72, 171-178.
[Kim 2009a] Kim, M.S.; Kim, Y.K.; Lee, D.H.; Seo, J.E.; Cho, K.H.; Eun, H.C.; Chung, J.H. Acute exposure of human skin to ultraviolet or infrared radiation or heat stimuli increases mast cell numbers and tryptase expression in human skin in vivo (2009), Br. J. Dermatol., 160, 393-402.
[Ghosh 2008] Ghosh, S. Interaction of trypsin with sodium dodecyl sulfate in aqueous medium: a conformational view (2008), Colloids Surf. B Biointerfaces, 66, 178-186.
[Otsuka 2009] Otsuka, M.; Fukui, Y.; Ozaki, Y. Comparative evaluation of bioactivity of crystalline trypsin for drying by Fourier-transformed infrared spectroscopy (2009), Colloids Surf. B Biointerfaces, 69, 194-200.
[Stefanov 2009] Stefanov, E.K.; Ferrage, J.M.; Parchim, N.F.; Lee, C.E.; Reginelli, A.D.; Tache, M.; Anderson, R.A. Modification of the zone of polarizing activity signal by trypsin (2009), Dev. Growth Differ., 51, 123-133.
[Yaghmaei 2009] Yaghmaei, M.; Hashemi, M.; Shikhzadeh, A.; Mokhtari, M.; Niazi, A.; Ghavami, S. Serum trypsin inhibitory capacity in normal pregnancy and gestational diabetes mellitus (2009), Diabetes Res. Clin. Pract., 84, 201-204.
[Yang 2009] Yang, L.; Fang, Z.; Dicke, M.; van Loon, J.J.; Jongsma, M.A. The diamondback moth, Plutella xylostella, specifically inactivates Mustard Trypsin Inhibitor 2 (MTI2) to overcome host plant defence (2009), Insect Biochem. Mol. Biol., 39, 55-61.
[Ramos 2008] Ramos, V.d.a..S.; Silva, G.d.e..S.; Freire, M.G.; Machado, O.L.; Parra, J.R.; Macedo, M.L. Purification and characterization of a trypsin inhibitor from Plathymenia foliolosa seeds (2008), J. Agric. Food Chem., 56, 11348-11355.
[Ramos 2010] Ramos, J.J.; Loste, A.; Ferrer, L.M.; Fernandez, A.; Castro, N.; Ortin, A.; Verde, M.T.; Argueello, A.; Figueras, L. Effect of addition of soybean trypsin inhibitor to colostrum on immunological status in goat kids (2010), J. Anim. Physiol. Anim. Nutr. (Berl.), 94, 93-98.
[Swanson 2008] Swanson, K.C.; Kelly, N.; Salim, H.; Wang, Y.J.; Holligan, S.; Fan, M.Z.; McBride, B.W. Pancreatic mass, cellularity, and alpha-amylase and trypsin activity in feedlot steers fed diets differing in crude protein concentration (2008), J. Anim. Sci., 86, 909-915.
[Ohshima 2008] Ohshima, Y.; Suzuki, Y.; Nakatani, A.; Nohara, D. Refolding of fully reduced bovine pancreatic trypsin (2008), J. Biosci. Bioeng., 106, 345-349.
[Nicoli 2009] Nicoli, R.; Rudaz, S.; Stella, C.; Veuthey, J.L. Trypsin immobilization on an ethylenediamine-based monolithic minidisk for rapid on-line peptide mass fingerprinting studies (2009), J. Chromatogr. A, 1216, 2695-2699.
[Tubio 2009] Tubio, G.; Pico, G.A.; Nerli, B.B. Extraction of trypsin from bovine pancreas by applying polyethyleneglycol/sodium citrate aqueous two-phase systems (2009), J. Chromatogr. B, 877, 115-120.
[Muhlia-Almazan 2008] Muhlia-Almazan, A.; Sanchez-Paz, A.; Garcia-Carreno, F.L. Invertebrate trypsins: a review (2008), J. Comp. Physiol. B, 178, 655-672.
[Kowalik-Jankowska 2008] Kowalik-Jankowska, T.; Biega, L.; Kuczer, M.; Konopi?ska, D. Copper(II) complexes of Neobelliera bullata Trypsin Modulating Oostatic Factor and its analogues (2008), J. Inorg. Biochem., 102, 1615-1622.
[Jung 2008] Jung, H.J.; Jeong, K.S.; Lee, D.G. Effective antibacterial action of tat (47-58) by increased uptake into bacterial cells in the presence of trypsin (2008), J. Microbiol. Biotechnol., 18, 990-996.
[Sun 2008] Sun, Y.; Chen, M.Y.; Zhao, C.; An, K.N.; Amadio, P.C. The effect of hyaluronidase, phospholipase, lipid solvent and trypsin on the lubrication of canine flexor digitorum profundus tendon (2008), J. Orthop. Res., 26, 1225-1229.
[Brzozowski 2008] Brzozowski, K.; Majewski, R.; Jaskiewicz, A.; Legowska, A.; Klaudel, L.; Rodziewicz-Motowidlo, S.; Rolka, K. Conformational studies of [Abu(3, 11)]-SFTI-1, an analogue of the trypsin inhibitor isolated from sunflower seeds (2008), J. Pept. Sci., 14, 911-916.
[Kalli 2008] Kalli, A.; Hakansson, K. Comparison of the electron capture dissociation fragmentation behavior of doubly and triply protonated peptides from trypsin, Glu-C, and chymotrypsin digestion (2008), J. Proteome Res., 7, 2834-2844.
[Kiser 2009] Kiser, J.Z.; Post, M.; Wang, B.; Miyagi, M. Streptomyces erythraeus trypsin for proteomics applications (2009), J. Proteome Res., 8, 1810-1817.
[Demaude 2009] Demaude, J.; Leveque, M.; Chaumaz, G.; Eutamene, H.; Fioramonti, J.; Bueno, L.; Ferrier, L. Acute stress increases colonic paracellular permeability in mice through a mast cell-independent mechanism: Involvement of pancreatic trypsin (2009), Life Sci., 84, 847-852.
[Sha 2009] Sha, H.; Ma, Q.; Jha, R.K. Trypsin is the culprit of multiple organ injury with severe acute pancreatitis (2009), Med. Hypotheses, 72, 180-182.
[McEuen 2008] McEuen, A.R.; Walls, A.F. Purification and characterization of mast cell tryptase and chymase from human tissues (2008), Methods Mol. Med., 138, 299-317.
[Zhang 2009] Zhang, B.; Wang, D.F.; Fan, Y.; Zhang, L.; Luo, Y. Affinity purification of trypsin inhibitor with anti-Aspergillus flavus activity from cultivated and wild soybean (2009), Mycopathologia, 167, 163-171.
[Koistinen 2009] Koistinen, H.; Koistinen, R.; Zhang, W.M.; Valmu, L.; Stenman, U.H. Nexin-1 inhibits the activity of human brain trypsin (2009), Neuroscience, 160, 97-102.
[Hernandez-Nistal 2009] Hernandez-Nistal, J.; Martin, I.; Jimenez, T.; Dopico, B.; Labrador, E. Two cell wall Kunitz trypsin inhibitors in chickpea during seed germination and seedling growth (2009), Plant Physiol. Biochem., 47, 181-187.
[Zhang 2008b] Zhang, X.; Wang, H.; Ng, T.B. Isolation and characterization of a novel trypsin inhibitor from fresh lily bulbs (2008), Planta Med., 74, 546-550.
[Islam 2008] Islam, M.M.; Sohya, S.; Noguchi, K.; Yohda, M.; Kuroda, Y. Crystal structure of an extensively simplified variant of bovine pancreatic trypsin inhibitor in which over one-third of the residues are alanines (2008), Proc. Natl. Acad. Sci. USA, 105, 15334-15339.
[Kim 2009b] Kim, B.C.; Lopez-Ferrer, D.; Lee, S.M.; Ahn, H.K.; Nair, S.; Kim, S.H.; Kim, B.S.; Petritis, K.; Camp, D.G.; Grate, J.W.; Smith, R.D.; Koo, Y.M.; Gu, M.B.; Kim, J. Highly stable trypsin-aggregate coatings on polymer nanofibers for repeated protein digestion (2009), Proteomics, 9, 1893-1900.
[Liu 2009] Liu, T.; Wang, S.; Chen, G. Immobilization of trypsin on silica-coated fiberglass core in microchip for highly efficient proteolysis (2009), Talanta, 77, 1767-1773.
[Mattson 2008] Mattson, K.J.; Devlin, B.R.; Loskutoff, N.M. Comparison of a recombinant trypsin with the porcine pancreatic extract on sperm used for the in vitro production of bovine embryos (2008), Theriogenology, 69, 724-727.
[Wee 2008] Wee, Y.M.; Kim, S.C.; Koo, S.K.; Kim, Y.H.; Jung, E.J.; Choi, M.Y.; Park, Y.H.; Park, K.T.; Lim, D.G.; Han, D.J. Improved islet yields after purification following the novel endogenous trypsin inhibitor and histidine-tryptophan-ketoglutarate treatment in pigs (2008), Transplant. Proc., 40, 2585-2587.
[Tomar 2009] Tomar, S.; Patil, D.N.; Datta, M.; Tapas, S.; Preeti, S.; Chaudhary, A.; Sharma, A.K.; Tomar, S.; Kumar, P. Crystallization and preliminary X-ray diffraction analysis of the complex of Kunitz-type tamarind trypsin inhibitor and porcine pancreatic trypsin (2009), Acta Crystallogr. Sect. F, 65, 1179-1181.
[Macedo 2010] Macedo, M.L.; Durigan, R.A.; da Silva, D.S.; Marangoni, S.; Freire, M.G.; Parra, J.R. Adenanthera pavonina trypsin inhibitor retard growth of Anagasta kuehniella (Lepidoptera: Pyralidae) (2010), Arch. Insect Biochem. Physiol., 73, 213-231.
[Wu 2010] Wu, P.; Weisell, J.; Pakkala, M.; Peraekylae, M.; Zhu, L.; Koistinen, R.; Koivunen, E.; Stenman, U.H.; Naervaenen, A.; Koistinen, H. Identification of novel peptide inhibitors for human trypsins (2010), Biol. Chem., 391, 283-293.
[Noguchi 2009] Noguchi, H.; Ueda, M.; Hayashi, S.; Kobayashi, N.; Okitsu, T.; Iwanaga, Y.; Nagata, H.; Liu, X.; Kamiya, H.; Levy, M.F.; Matsumoto, S. Comparison of trypsin inhibitors in preservation solution for islet isolation (2009), Cell Transplant., 18, 541-547.
[Kanno 2009] Kanno, G.; Yamaguchi, T.; Kishimura, H.; Yamaha, E.; Saeki, H. Purification and characteristics of trypsin from masu salmon (Oncorhynchus masou) cultured in fresh-water (2009), Fish Physiol. Biochem., 36, 637-645.
[Barkia 2009] Barkia, A.; Bougatef, A.; Nasri, R.; Fetoui, E.; Balti, R.; Nasri, M. Trypsin from the viscera of Bogue (Boops boops): isolation and characterisation (2009), Fish Physiol. Biochem., 36, 893-902.
[Kamaci 2010] Kamaci, H.O.; Suzer, C.; Coban, D.; Saka, S.; Firat, K. Organogenesis of exocrine pancreas in sharpsnout sea bream (Diplodus puntazzo) larvae: characterization of trypsin expression (2010), Fish Physiol. Biochem., 36, 993-1000.
[Khantaphant 2010] Khantaphant, S.; Benjakul, S. Purification and characterization of trypsin from the pyloric caeca of brownstripe red snapper (Lutjanus vitta) (2010), Food Chem., 120, 658-664.
[Fang 2010b] Fang, E.F.; Wong, J.H.; Ng, T.B. Thermostable Kunitz trypsin inhibitor with cytokine inducing, antitumor and HIV-1 reverse transcriptase inhibitory activities from Korean large black soybeans (2010), J. Biosci. Bioeng., 109, 211-217.
[Wati 2010] Wati, R.K.; Theppakorn, T.; Benjakul, S.; Rawdkuen, S. Trypsin inhibitor from 3 legume seeds: fractionation and proteolytic inhibition study (2010), J. Food Sci., 75, C223-C228.
[Garcia Boy 2009] Garcia Boy, R.; Mier, W.; Nothelfer, E.M.; Altmann, A.; Eisenhut, M.; Kolmar, H.; Tomaszowski, M.; Kraemer, S.; Haberkorn, U. Sunflower trypsin inhibitor 1 derivatives as molecular scaffolds for the development of novel peptidic radiopharmaceuticals (2009), Mol. Imaging Biol., 12, 377-385.
[SantAnna 2009] SantAnna, M.; Diaz-Albiter, H.; Mubaraki, M.; Dillon, R.; Bates, P. Inhibition of trypsin expression in Lutzomyia longipalpis using RNAi enhances the survival of Leishmania (2009), Parasit. Vectors, 2, 62.
[Prasad 2010] Prasad, E.R.; Dutta-Gupta, A.; Padmasree, K. Purification and characterization of a Bowman-Birk proteinase inhibitor from the seeds of black gram (Vigna mungo) (2010), Phytochemistry, 71, 363-372.
[Darani 2009] Darani, H.Y.; Doenhoff, M.J. Anomalous immunogenic properties of serine proteases (2009), Scand. J. Immunol., 70, 384-388.
[Kim 2010] Kim, D.S.; Lee, K.J.; Kim, J.B.; Kim, S.H.; Song, J.Y.; Seo, Y.W.; Lee, B.M.; Kang, S.Y. Identification of Kunitz trypsin inhibitor mutations using SNAP markers in soybean mutant lines (2010), Theor. Appl. Genet., 121, 751-760.
[Galaviz 2012] Galaviz, M.A.; Garcia-Ortega, A.; Gisbert, E.; Lopez, L.M.; Gasca, A.G. Expression and activity of trypsin and pepsin during larval development of the spotted rose snapper Lutjanus guttatus (2012), Comp. Biochem. Physiol. B, 161, 9-16.
[Ben Khaled 2011] Ben Khaled, H.; Jellouli, K.; Souissi, N.; Ghorbel, S.; Barkia, A.; Nasri, M. Purification and characterization of three trypsin isoforms from viscera of sardinelle (Sardinella aurita) (2011), Fish Physiol. Biochem., 37, 123-133.
[Liu 2011] Liu, C.H.; Shiu, Y.L.; Hsu, J.L. Purification and characterization of trypsin from the pyloric ceca of orange-spotted grouper, Epinephelus coioides (2011), Fish Physiol. Biochem., 38, 837-848.
[Gardner 2013] Gardner, Q.A.; Younas, H.; Akhtar, M. Studies on the regioselectivity and kinetics of the action of trypsin on proinsulin and its derivatives using mass spectrometry (2013), Biochim. Biophys. Acta, 1834, 182-190.
[Atacan 2015] Atacan, K.; Oezacar, M. Characterization and immobilization of trypsin on tannic acid modified Fe3O4 nanoparticles (2015), Colloids Surf. B Biointerfaces, 128, 227-236.
[Zhou 2012] Zhou, L.; Ruan, M.; Cai, Q.; Liu, G.; Sun, L.; Su, W.; Cao, M. Purification, characterization and cDNA cloning of a trypsin from the hepatopancreas of snakehead (Channa argus) (2012), Comp. Biochem. Physiol. B, 161, 247-254.
[Villalba-Villalba 2013] Villalba-Villalba, A.G.; Ramirez-Suarez, J.C.; Valenzuela-Soto, E.M.; Sanchez, G.G.; Ruiz, G.C.; Pacheco-Aguilar, R. Trypsin from viscera of vermiculated sailfin catfish, Pterygoplichthys disjunctivus, Weber, 1991: its purification and characterization (2013), Food Chem., 141, 940-945.
[Wang 2014] Wang, Y.Q.; Zhang, H.M. Effects of bisphenol S on the structures and activities of trypsin and pepsin (2014), J. Agric. Food Chem., 62, 11303-11311.
[Valdez-Melchor 2013] Valdez-Melchor, R.; Ezquerra-Brauer, J.; Cinco-Moroyoqui, F.; Castillo-Yanez, F.; Cardenas-Lopez, J. Purification and partial characterization of trypsin from the viscera of tropical sierra (Scomberomorus Sierra) from the Gulf of California (2013), J. Food Biochem., 37, 694-701.
[Mao 2013] Mao, Y.; Kunapuli, S.P. Trypsin causes platelet activation independently of known protease-activated receptors (2013), Thromb. Haemost., 110, 1241-1249.
[Rajapakse 2014] Rajapakse, S.; Ogiwara, K.; Takahashi, T. Characterization and expression of trypsinogen and trypsin in medaka testis (2014), Zool. Sci., 31, 840-848.
[Mugita 2017] Mugita, N.; Nambu, T.; Takahashi, K.; Wang, P.L.; Komasa, Y. Proteases, actinidin, papain and trypsin reduce oral biofilm on the tongue in elderly subjects and in vitro (2017), Arch. Oral Biol., 82, 233-240 .